Epoprostenol
Mus musculus, Comparative Toxicogenomics Database, MeSH D011464

Interactions in context:
- FBN1 protein affects the reaction [Phenylephrine results in increased secretion of Epoprostenol metabolite] (PMID 17641673)

Effects on cell and tissue processes:
- [2-chloroethyl ethyl sulfide results in increased prostaglandin metabolic process] which results in decreased secretion of Epoprostenol metabolite, in Lung (PMID 21061449)
- [[des-aspartate-angiotensin I co-treated with 2-chloroethyl ethyl sulfide] results in increased prostaglandin metabolic process] which results in increased secretion of Epoprostenol metabolite, in Lung (PMID 21061449)
- [Heroin affects prostaglandin metabolic process] which results in decreased abundance of Epoprostenol, in Liver (PMID 36502556)
